Gap junction proteins
Organism: Homo sapiens
Source: HGNC, mainclass

Members (21):
GJA1, GJA10, GJA3, GJA4, GJA5, GJA8, GJA9, GJB1, GJB2, GJB3, GJB4, GJB5, GJB6, GJB7, GJC1, GJC2, GJC3, GJD2, GJD3, GJD4, GJE1